an N-acylethanolamine + a 1,2-diacyl-sn-glycero-3-phosphocholine = 2-(acylamino)ethyl fatty acid + a 1-acyl-sn-glycero-3-phosphocholine
Rhea reaction RHEA:78059

Left side:
- an N-acylethanolamine [N-acylethanolamine]: CHEBI:52640; formula C3H6NO2R, charge 0; SMILES *C(=O)NCCO
- a 1,2-diacyl-sn-glycero-3-phosphocholine [1,2-diacyl-sn-glycero-3-phosphocholine]: CHEBI:57643; formula C10H18NO8PR2, charge 0; SMILES [1*]C(=O)OC[C@H](COP(=O)([O-])OCC[N+](C)(C)C)OC([2*])=O
Right side:
- 2-(acylamino)ethyl fatty acid [N,O-diacylethanolamine]: CHEBI:84481; formula C4H5NO3R2, charge 0; SMILES [1*]C(=O)NCCOC([2*])=O
- a 1-acyl-sn-glycero-3-phosphocholine [1-O-acyl-sn-glycero-3-phosphocholine]: CHEBI:58168; formula C9H19NO7PR, charge 0; SMILES [1*]C(=O)OC[C@@H](O)COP(=O)([O-])OCC[N+](C)(C)C
Reaction SMILES (left to right): *C(=O)NCCO.[1*]C(=O)OC[C@]([H])(COP(=O)([O-])OCC[N+](C)(C)C)OC([2*])=O>>[1*]C(=O)NCCOC([2*])=O.[1*]C(=O)OC[C@@H](O)COP(=O)([O-])OCC[N+](C)(C)C
Status: preliminary, chemically balanced.
Specific form of: an N-acylethanolamine + a 1,2-diacyl-sn-glycero-3-phosphocholine = 2-(acylamino)ethyl fatty acid + a monoacyl-sn-glycero-3-phosphocholine (RHEA:44496)

Enzymes curated in Swiss-Prot (5 proteins, 5 organisms):
- Bos taurus (Bovine): PLA2G15, Lysosomal phospholipase A and acyltransferase (Q8WMP9; physiological direction left-to-right; by similarity)
- Canis lupus familiaris (Dog) (Canis familiaris): PLA2G15, Lysosomal phospholipase A and acyltransferase (Q6XPZ3; physiological direction left-to-right; by similarity)
- Homo sapiens (Human): PLA2G15, Lysosomal phospholipase A and acyltransferase (Q8NCC3; physiological direction left-to-right; by similarity)
- Mus musculus (Mouse): Pla2g15, Lysosomal phospholipase A and acyltransferase (Q8VEB4; physiological direction left-to-right; curator inference; PMID:17626977)
- Rattus norvegicus (Rat): Pla2g15, Lysosomal phospholipase A and acyltransferase (Q675A5; physiological direction left-to-right; by similarity)

Literature: PMID:17626977
